Naphthalene degradation pathway (EAWAG Biocatalysis/Biodegradation Database)

Naphthalene is a fused ring bicyclic aromatic hydrocarbon and thus serves as a model for understanding the properties of a large class of environmentally prevalent polycylic aromatic hydrocarbons (PAHs). Naphthalene and its substituted derivatives are commonly found in crude oil and oil products. Certain PAHs are strong human carcinogens leading to widespread interest in the microbial metabolism of these compounds.
Several Pseudomonas species can degrade naphthalene starting wtih 1,2 dioxygenation, shown here in the middle branch (Eaton et al., 1992). Naphthalene dioxygenase, the enzyme which initiates this route of bacterial naphthalene metabolism, is used in a biotechnological process to synthesize the blue jean dye indigo. This versatile enzyme has many other catalytic abilities, which are documented in a table of the Reactions of Naphthalene 1,2-Dioxygenase.
Bacillus thermoleovorans Hamburg 2 initiates naphthalene degradation with dioxygenation at the 2,3 position (Annweiler et al., 2000), shown here in the left branch. The pathway also includes formation of naphthalene as part of the degradation of 1,2-dihydronaphthalene. This is a minor part of 1,2-dihydronaphthalene degradation; the major route is dioxygenation to 1,2-dihydroxy-1,2,3,4-tetrahydronaphthalene (Torok et al., 1995).
Organisms known to start this pathway: Pseudomonas sp. NCIB 9816-4; Pseudomonas sp. NCIB G7.

Reactions in order from the starting compound:
1. 1,2-Dihydronaphthalene + NAD+ => Naphthalene + NADH + H+; catalysed by naphthalene 1,2-dioxygenase (EC 1.14.12.12); reference: Torok DS, Resnick SM, Brand JM, Cruden DL, Gibson DT. J Bacteriol (1995) 177(20): 5799-805.
2. 1,2-Dihydronaphthalene + NAD+ => Naphthalene + NADH + H+; catalysed by toluene dioxygenase (EC 1.14.12.11); reference: Torok DS, Resnick SM, Brand JM, Cruden DL, Gibson DT. J Bacteriol (1995) 177(20): 5799-805.
3. Naphthalene + NADH + O2 + H+ => cis-1,2-Dihydroxy-1,2-dihydronaphthalene + NAD+; catalysed by naphthalene 1,2-dioxygenase (EC 1.14.12.12); rule bt0367: vic-unsubstituted Aromatic to vic-Dihydrodihydroxyaromatic; reference: Eaton RW, Chapman PJ. J Bacteriol (1992) 174(23): 7542-54.
4. Naphthalene + O2 + 2H+ + 2e- => 2,3-Dihydroxynaphthalene + 2H+ + 2e-; catalysed by naphthalene 2,3-dioxygenase (EC 1.14.-.-); via [2,3-Dihydrodihydroxynaphthalene]; reference: Annweiler E, Richnow HH, Antranikian G, Hebenbrock S, Garms C, Franke S, Francke W, Michaelis W. Appl Environ Microbiol (2000) 66(2): 518-23.
5. cis-1,2-Dihydroxy-1,2-dihydronaphthalene + NAD+ => 1,2-Dihydroxynaphthalene + NADH + H+; catalysed by 1,2-dihydroxy-1,2-dihydronaphthalene dehydrogenase (EC 1.3.1.29); rule bt0255: vic-Dihydrodihydroxyaromatic to vic-Dihydroxyaromatic; reference: Eaton RW, Chapman PJ. J Bacteriol (1992) 174(23): 7542-54.
6. 1,2-Dihydroxynaphthalene + O2 => 2-Hydroxychromene-2-carboxylate + H+; catalysed by 1,2-dihydroxynaphthalene dioxygenase (EC 1.13.11.56); reference: Eaton RW, Chapman PJ. J Bacteriol (1992) 174(23): 7542-54.
7. 2-Hydroxychromene-2-carboxylate => trans-o-Hydroxybenzylidenepyruvate; catalysed by 2-hydroxychromene-2-carboxylate isomerase (EC 5.99.1.4); reference: Eaton RW, Chapman PJ. J Bacteriol (1992) 174(23): 7542-54.
8. trans-o-Hydroxybenzylidenepyruvate + H2O => Pyruvate + Salicylaldehyde; catalysed by trans-o-hydroxybenzylidenepyruvate hydratase-aldolase (EC 4.1.2.25); reference: Eaton RW, Chapman PJ. J Bacteriol (1992) 174(23): 7542-54.
9. Salicylaldehyde + NAD+ + OH- => Salicylate + NADH + H+; catalysed by salicylaldehyde dehydrogenase (EC 1.2.1.65); rule bt0003: Aldehyde to Carboxylate; reference: Eaton RW, Chapman PJ. J Bacteriol (1992) 174(23): 7542-54.
10. Salicylate + NADH + O2 + 2 H+ => Catechol + NAD+ + H2O + CO2; catalysed by salicylate hydroxylase (EC 1.14.13.1); rule bt0060: vic-Hydroxycarboxyaromatic to Catechol derivative; reference: Suzuki K, Gomi T, Itagaki E. J Biochem (Tokyo) (1991) 109(5): 791-7.
11. Salicylate + O2 + NAD(P)H + H+ => Gentisate + H2O + NAD(P)+; catalysed by salicylate 5-hydroxylase (EC 1.14.13.-); rule bt0064: 1-Hydroxy-4-unsubstituted benzenoid to 1,4-Dihydroxybenzenoid derivative; reference: Zhou NY, Al-Dulayymi J, Baird MS, Williams PA. J Bacteriol (2002) 184(6): 1547-55.

Text map:
      Naphthalene                      Naphthalene <--------------+               1,2-Dihydronaphthalene
Bacillus thermoleovorans     Pseudomonas sp. NCIB 9816-4, G7      |              Pseudomonas putida F39/D
       Hamburg 2                            |                     |         Pseudomonas sp. strain NCIB 9816/11
           |                                | naphthalene         |                          |
           | naphthalene                    | 1,2-dioxygenase     |                  toluene | naphthalene
           | 2,3-dioxygenase                |                     |          1,2-dioxygenase | 1,2-dioxygenase
           |                                v                     |                          |
           v                        cis-1,2-Dihydroxy-            +--------------------------+
     2,3-Dihydroxy-                    1,2-dihydro-
      naphthalene                      naphthalene
           |                                |
           |                                | 1,2-dihydroxy-1,2-
           |                                | dihydronaphthalene
           v                                | dehydrogenase
         to the                             |
       Anthracene                           v
        Pathway                       1,2-Dihydroxy- <------ from the Phenanthrene Pathway
                                       naphthalene                    and Carbaryl Pathway
                                            |
                                            | 1,2-dihydroxy-
                                            | naphthalene
                                            | dioxygenase
                                            |
                                            v
                                   2-Hydroxychromene-
                                     2-carboxylate
                                         (HCCA)
                                            |
                                            | 2-hydroxychromene-
                                            | 2-carboxylate
                                            | isomerase
                                            |
                                            v
                                     trans-o-Hydroxy-
                                   benzylidenepyruvate
                                         (tHBPA)
                                            |
                                            | tHBPA
                                            | hydratase-aldolase
                                            |
                                            v
                                     Salicylaldehyde
                                            |
                                            | salicylaldehyde
                                            | dehydrogenase
                                            |
                                            v                  from the
                     +---------------- Salicylate  <---------- Dibenzofuran Pathway
                     |                      |                  Fluorene Pathway
                     | salicylate           | salicylate       1-Naphthoic Acid Pathway
                     | 5-hydroxylase        | hydroxylase      Anthracene Pathway
                     |                      |
                     v                      v
                 Gentisate               Catechol
                     |                      |
                     |                      |
                     |                      |
                     v                      v
               Intermediary               to the
                Metabolism             Nitrobenzene
                  (KEGG)                 Pathway